MNXR177693: Trimethylamine-N-oxide reductase (menaquinone)

Reaction: trimethylamine + a menaquinone + H2O = trimethylamine N-oxide + a menaquinol
Not balanced or not checked.
Compounds:
- trimethylamine (MNXM1094294; chebi:58389), C3H10N, charge 1, SMILES C[NH+](C)C
- a menaquinone (MNXM732747; metacycM:Menaquinones), C16H15O2*, charge 0, SMILES [*]C/C(C)=C/CC1=C(C)C(=O)C2=CC=CC=C2C1=O
- H2O (WATER; mnx:WATER), H2O, charge 0, SMILES [H]O[H]
- trimethylamine N-oxide (MNXM736072; chebi:15724), C3H9NO, charge 0, SMILES C[N+](C)(C)[O-]
- a menaquinol (MNXM736185; metacycM:Menaquinols), C16H17O2*, charge 0, SMILES [*]C/C(C)=C/CC1=C(C)C(O)=C2C=CC=CC2=C1O
EC numbers: 1.7.2.3 (trimethylamine-N-oxide reductase)

The same reaction in each source database:
- ModelSEED rxn26269 (Trimethylamine-N-oxide reductase (menaquinone); RXN0-5264.c): H+ + (CH3)3NO + Menaquinols = H2O + (CH3)3N + Menaquinones
- ModelSEED rxn26279 (Trimethylamine-N-oxide reductase (menaquinone); RXN0-5264.p): H+ + (CH3)3NO + Menaquinols = H2O + (CH3)3N + Menaquinones
